Published model iMO1056: Terpenoid backbone biosynthesis
Organism: Pseudomonas aeruginosa PAO1
1 reaction and 1 gene.
The model file names no subsystems; reactions are grouped by the subsystem or pathway that their identifiers have in BiGG, VMH, KEGG or MetaCyc, so a group may be only a fragment of its pathway.

1. hydroxymethylglutaryl-CoA lyase, EC 4.1.3.4
   Hydroxymethylglutaryl-CoA → Acetoacetate + Acetyl-CoA  (cytosol)
   Genes: liuE